Organism: Homo sapiens
Source: DIANA-TarBase

Experimentally supported targets (65):
MGRN1 SREBF1 RAB23 AHNAK ASB1 ATRX SHMT2 RPS4X QKI SMC6 SPCS3 NEK9 LIF H1-3 CDCP1 ZNF281 CANX HSPA5 HMGA1 UBB ARL6IP1 AXL ATAD2 NSD2 APH1A
ERGIC3 H3C3 GNS MAPKAPK2 CHD2 FLNA SLC43A3 BZW1 SYNCRIP LSM8 ARFGEF2 GMPPA H3C2 PPM1F RNF139 C9orf72 SF3A1 SETD5 RPS28 GABARAPL1 STC2 THBS1 HIF1A CTNND1 RIT1
KDM4A CXCL3 GREM1 ATP2A2 SERPINE1 AIP BRD2 TSR1 CFL1 FBXO7 SH2D4A ATG2A COX5B ADNP FTH1

microRNA: hsa-miR-583
